Tembotrione: biotransformation pathway (enviPath, EAWAG-SOIL)

Under aerobic, viable conditions the metabolism of tembotrione (AE 0172747) was shown to proceed via loss of the cyclohexane dione moiety to form the benzoic acid M6 (AE 0456148, maximum occurrence in the lab 72.4% of AR by 14 DAT). The carboxylic acid function of M6 (AE 0456148) is subject of further conversion into the phenol type component M1 (AR 0968400, max 14.9% of AR by 30 DAT). The formation of the methyl phenol metabolite M7 (AE 1124336, max 8.7% of AR by 182 DAT) could be explained by methylation of the phenol M1 (AR 0968400). This metabolism of tembotrione (AE 0172747) is driven by microbial processes. In contrast to experiments with four EU soils, the carboxy benzylic alcohol M2 (AE 1392936) was additionally observed in two US soil at maximum amounts of 5.0% of AR over an incubation period of 179 days. This metabolite results from a hydrolysis at the ether bond (1,1,1-trifluoroethyl moiety) of the benzoic acid M6 (AE 0456148). The increase of M2 (AR 1392936) in one of the two US soils from 179 DAT onwards to a maximum occurrence of 23.9% of AR by 270 DAT is mainly attributed to the reduced microbial biomass and is not considered relevant for further risk assessment. From results of all other degradation rate studies (one US soil, four EU soils) and from results of six representative field studies (not detected > LOD) it can be concluded that M2 (AE 1392936) is unlikely to exceed 5% of AR in viable soils. The occurrence of non-extractable residues (maximum 20-41% of AR using Ph label and 19-26% of AR using (Cy-He label) is in line with a significant formation of 14CO2 (13-55% of AR using Ph label and 37-77% of AR by 120 DAT using Cy-He label). Formation of 14CO2 was generally more pronounced using Cy-He labeled tembotrione (AE 0172747) indicating a lower persistence of the cyclohexane moiety in comparison to the phenyl moiety.